Cytokines and inflammatory response
Organism: Homo sapiens. WikiPathways WP530.
Classified as: eosinophil; neutrophil; signaling pathway; endothelial cell; plasma cell; macrophage; hematopoietic stem cell; helper T cell; B cell; mast cell; fibroblast; natural killer cell

Inflammation is a protective response to infection by the immune system that requires communication between different classes of immune cells to coordinate their actions. Acute inflammation is an important part of the immune response, but chronic inappropriate inflammation can lead to destruction of tissues in autoimmune disorders and perhaps neurodegenerative or cardiovascular disease. Secreted cytokine proteins provide signals between immune cells to coordinate the inflammatory response.
Sources: BioCarta.

How the pathway is wired (the order is not curated; it follows the arrows of the diagram):
1. (TRA, TRB) acts on the receptor antigen
2. (HLA-DRA, HLA-DRB1) acts on antigen
3. Eos leads to Eos
4. Tc leads to Tc
5. Th leads to Th
6. B Cell leads to B Cell
7. B Cell leads to Plasma Cell
8. Plasma Cell leads to antibodies
9. T-helper inhibits IL2
10. T-helper leads to Eos
11. T-helper leads to Tc
12. T-helper leads to Th
13. T-helper leads to Lymphocyte Activated Killer Cells (LAK)
14. T-helper leads to B Cell
15. T-helper leads to B Cell + Plasma Cell
16. T-helper leads to NK cell
17. T-helper leads to Mast Cell
18. T-helper leads to Hematopoietic Stem Cell
19. T-helper leads to Macrophage
20. Hematopoietic Stem Cell leads to Hematopoiesis
21. Macrophage leads to T-helper
22. Macrophage leads to Neutrophil
23. Macrophage leads to Hematopoietic Stem Cell
24. Macrophage leads to Hypothalamus (fever)
25. Macrophage leads to Endothelial Cells
26. Macrophage leads to Fibroblasts
27. T-helper leads to T-helper
28. Endothelial Cells leads to [Inflammatory Response]
29. Fibroblasts leads to [Inflammatory Response]

Also drawn, without a connecting line: (IL2, IL15, IFNG); (IL10, IL3, IL4); (IL3, IL5); (TGFB1, PDGFA); (CSF1, CSF3, CSF2, TNF); (IL12B, IL11, IL1B, IL1A, IL6); (IL12B, IL15, IL2); (IL10, IL4, IL3, IFNG, IFN1@, TNF, IL13); (CXCL2, TNF); (IL3, IL7, IL6, CSF2); (IL10, IL4); (IFN1@, IL1A, IL15, CXCL1, IL6, IL12 (IL12B), IL10, IFNB1, IL1B, TNF); (IL1A, TNF, IL1B); (TGFB1, IL13, IFNG, IL5, IL4, IL2); TGFB1; IL2; IL4; IL6; CD4; IL1B; IL1A; TNF

Members (29): IL1A, IL1B, TRA, TGFB1, IL10, CD4, IL3, IFN1@, IL4, IL13, CSF1, IL7, IFNG, IL2, TRB, CSF3, TNF, IL15, IL5, CXCL2, CXCL1, IL6, IL12B, HLA-DRA, IL11, CSF2, PDGFA, IFNB1, HLA-DRB1

Linked pathways: Inflammatory Response
Diagram labels: Clonal expansion of T cells; TCR; MHC II
References:
- Kataoka T (2009) Chemical biology of inflammatory cytokine signaling. J Antibiot (Tokyo). PMID 19834513